A biochemical reaction

[Equation]
L-N2-(2-Carboxyethyl)arginine + ATP <=> Deoxyguanidinoproclavaminic acid + AMP + Diphosphate

[Compounds]
- ATP (C00002, C10H16N5O13P3)
- Diphosphate (C00013, H4P2O7)
- AMP (C00020, C10H14N5O7P)
- L-N2-(2-Carboxyethyl)arginine (C06655, C9H18N4O4)
- Deoxyguanidinoproclavaminic acid (C06656, C9H16N4O3)

[Substrate-product pairs]
- L-N2-(2-Carboxyethyl)arginine / Deoxyguanidinoproclavaminic acid (RC01389)

[Pathways]
- Clavulanic acid biosynthesis (map00331)
- Metabolic pathways (map01100)
- Biosynthesis of secondary metabolites (map01110)

[Modules]
- Clavaminate biosynthesis, arginine + glyceraldehyde-3P => clavaminate (M00674)

This reaction is L-N2-(2-carboxyethyl)arginine cyclo-ligase (AMP-forming).
KEGG reaction R05467

[Enzymes]
- (carboxyethyl)arginine beta-lactam-synthase (EC 6.3.3.4)

[Orthologs]
- (carboxyethyl)arginine beta-lactam-synthase (bls, K12674)

[Comment]
- beta-lactam synthase

[Cross-references]
- RHEA: 23623

[References]
- McGowan SJ et al. Bacterial production of carbapenems and clavams: evolution of beta-lactam antibiotic pathways. Trends Microbiol 6:203-8 (1998) PMID:9614345
